SCR1 (SGD:S000006491)
GO-CAM causal activity model. Organism: Saccharomyces cerevisiae S288C.

Annotated activities:
- SCR1 acts in SRP-dependent cotranslational protein targeting to membrane [direct assay: PMID 10921896]
- SCR1 has no recorded molecular function [no data found: GO_REF:0000015]
- SCR1 acts in protein targeting to ER [mutant phenotype: PMID 7925282]
Other statements:
- SCR1 (located in cytoplasm) [direct assay: PMID 18418087]
- SCR1 (part of signal recognition particle, endoplasmic reticulum targeting) [direct assay: PMID 7925282]